# Solute carrier family 12 member 8 (gene SLC12A8, UniProt A0AV02, HMDBP08225, locus 3q21.2); also called Cation-chloride cotransporter 9

Organism: Homo sapiens
Location: Membrane; Multi-pass membrane protein (Potential)
General function: Involved in transport
Specific function: Cation/chloride cotransporter that may play a role in the control of keratinocyte proliferation
Domains: AA_permease (PF00324)

## Associated metabolites
Chloride ion

## Gene Ontology
Component: membrane; cell part
Process: transmembrane transport; transport; establishment of localization

## References
PMID 14702039, PMID 15489334, PMID 17974005, PMID 16641997, PMID 11863360, PMID 16297188